SMAD3-Phosphate complex (Mothers against decapentaplegic homolog 3, SMAD3, UniProt P84022)

Organism: Homo sapiens
Cofactors: Phosphate

Function:
Receptor-regulated SMAD (R-SMAD) that is an intracellular signal transducer and transcriptional modulator activated by TGF-beta (transforming growth factor) and activin type 1 receptor kinases. Binds the TRE element in the promoter region of many genes that are regulated by TGF-beta and, on formation of the SMAD3/SMAD4 complex, activates transcription. Also can form a SMAD3/SMAD4/JUN/FOS complex at the AP-1/SMAD site to regulate TGF-beta-mediated transcription. Has an inhibitory effect on wound healing probably by modulating both growth and migration of primary keratinocytes and by altering the TGF-mediated chemotaxis of monocytes. This effect on wound healing appears to be hormone-sensitive. Regulator of chondrogenesis and osteogenesis and inhibits early healing of bone fractures. Positively regulates PDPK1 kinase activity by stimulating its dissociation from the 14-3-3 protein YWHAQ which acts as a negative regulator.

Reactions it takes part in:
TGFBR complex+phosphate+phosphate + TGFB complex => SMAD3-Phosphate complex
TOB complex-SMAD4 => [TOB complex-SMAD4:SMAD3-Phosphate complex]
[TOB complex-SMAD4:SMAD3-Phosphate complex] => Interleukin-2 (IL2) + Interleukin-4 + Interferon gamma
[TGFB complex:TGFBR complex+phosphate+phosphate] => SMAD3-Phosphate complex
SMAD3-Phosphate complex => SMAD3-Phosphate complex
SMAD3-Phosphate complex => [TOB complex-SMAD4:SMAD3-Phosphate complex]